9 reactions in ModelSEED biochemistry, ordered through shared intermediates.

1. 2-Oxoglutarate + L-Valine <=> L-Glutamate + 3-Methyl-2-oxobutanoate
  L-Valine:2-oxoglutarate aminotransferase, rxn00903; EC 2.6.1.42, 2.6.1.6
2. NAD + CoA + 3-Methyl-2-oxobutanoate <=> NADH + CO2 + Isobutyryl-CoA
  3-methyl-2-oxobutanoate:NAD+ oxidoreductase (CoA-mehtylpropanoylating), rxn00899; EC 1.2.1.25
3. 2-Oxoglutarate + L-3-Amino-isobutyrate <=> L-Glutamate + 3-Oxo-2-methylpropanoate
  L-3-amino-isobutanoate:2-oxoglutarate aminotransferase, rxn02926; EC 2.6.1.22; dG'0 -0.4 +/- 0.5 kcal/mol (eQuilibrator)
4. 2-Oxoglutarate + L-3-Amino-isobutyrate <=> L-Glutamate + (S)-Methylmalonate semialdehyde
  L-3-amino-isobutanoate:2-oxoglutarate aminotransferase, rxn39450; EC 2.6.1.22; dG'0 -0.1 +/- 0.5 kcal/mol (eQuilibrator)
5. H2O + NAD + CoA + (S)-Methylmalonate semialdehyde <=> NADH + H+ + Propionyl-CoA + H2CO3
  RXN-11213.c, rxn17201; EC 1.2.1.27
6. H2O + (S)-3-Hydroxy-2-methylpropionyl-CoA => CoA + H+ + (S)-3-Hydroxyisobutyric acid
  3-hydroxyisobutyryl-CoA hydrolase, rxn17759; EC 3.1.2.4; dG'0 -7.0 +/- 0.4 kcal/mol (eQuilibrator)
7. NAD + (S)-3-Hydroxyisobutyric acid <=> NADH + H+ + (S)-Methylmalonate semialdehyde
  3-hydroxy-2-methylpropanoate:NAD+ oxidoreductase, rxn17758; EC 1.1.1.31; dG'0 2.0 +/- 1.1 kcal/mol (openTECR)
8. (S)-3-Hydroxy-2-methylpropionyl-CoA <=> H2O + Methacrylyl-CoA
  Methylacrylyl-CoA hydratase, rxn20198; EC 4.2.1.17; dG'0 -0.1 +/- 0.4 kcal/mol (eQuilibrator)
9. FADH2 + Methacrylyl-CoA => FAD + Isobutyryl-CoA
  isobutyryl-CoA dehydrogenase, rxn01924; EC 1.3.8.-

These steps belong to the MetaCyc pathway L-valine degradation I.
Classes: L-valine Degradation; Proteinogenic Amino Acid Degradation; Amino Acid Degradation; Degradation/Utilization/Assimilation